# TRP3, bifunctional anthranilate synthase/indole-3-glycerol-phosphate synthase (Saccharomyces cerevisiae S288c)

Lipid-related gene in the LIPID MAPS Proteome Database (LMP006977). Gene ID 853669. UniProt P00937.

Synonyms: -
Alternate names: bifunctional anthranilate synthase/indole-3-glycerol-phosphate synthase
EC Number: 4.1.3.27
Catalytic Activity: 1-(2-carboxyphenylamino)-1-deoxy-D-ribulose 5- phosphate = 1-C-(3-indolyl)-glycerol 3-phosphate + CO(2) + H(2)O.
Catalytic Activity: Chorismate + L-glutamine = anthranilate + pyruvate + L-glutamate.
Induction: By tryptophan starvation.
Pathway: Amino-acid biosynthesis; L-tryptophan biosynthesis; L- tryptophan from chorismate: step 1/5.
Pathway: Amino-acid biosynthesis; L-tryptophan biosynthesis; L- tryptophan from chorismate: step 4/5.
Similarity: Contains 1 glutamine amidotransferase type-1 domain. {ECO:0000255 PROSITE-ProRule:PRU00605}.
Subunit: Tetramer of two components I and two components II.
KEGG pathways: Biosynthesis of amino acids
BioCyc pathways: superpathway of phenylalanine, tyrosine and tryptophan biosynthesis
GO function: anthranilate synthase activity (IEA); indole-3-glycerol-phosphate synthase activity (IMP); transferase activity (IEA)
GO process: glutamine metabolic process (IEA); tryptophan biosynthetic process (IMP)
GO component: anthranilate synthase complex (IPI)
Domains: Aldolase-type TIM barrel; Anthranilate synthase/para-aminobenzoate synthase like domain; Class I glutamine amidotransferase-like; Glutamine amidotransferase; Indole-3-glycerol phosphate synthase; Indole-3-glycerol phosphate synthase, conserved site; Ribulose-phosphate binding barrel